Cwh43, L1cam, Plg mouse PMID:34380733
Organism: Mus musculus
Type: Gene Ontology causal activity model

Activities in causal order:
1. activity of Cwh43 [mutant phenotype: PMID 34380733]
   occurs in: brain [PMID 34380733]
   is causally upstream of or within step 2 (gene expression) [mutant phenotype: PMID 34380733]

2. gene expression
   input: L1cam [PMID 34380733]

3. activity of Cwh43 [mutant phenotype: PMID 34380733]
   occurs in: brain [PMID 34380733]
   is causally upstream of or within cell adhesion [mutant phenotype: PMID 34380733]

4. activity of Cwh43 [mutant phenotype: PMID 34380733]
   occurs in: brain [PMID 34380733]
   is causally upstream of or within step 5 (regulation of protein processing) [mutant phenotype: PMID 34380733]

5. regulation of protein processing
   input: L1cam [PMID 34380733]

6. activity of Cwh43 [mutant phenotype: PMID 34380733]
   is causally upstream of or within step 7 (protein N-linked glycosylation) [mutant phenotype: PMID 34380733]

7. protein N-linked glycosylation
   input: L1cam [PMID 34380733]

8. activity of L1cam [direct assay: PMID 34380733]
   occurs in: plasma membrane [PMID 34380733]

9. activity of Cwh43 [mutant phenotype: PMID 34380733]
   is causally upstream of or within step 10 (regulation of protein localization) [mutant phenotype: PMID 34380733]

10. regulation of protein localization
   input: L1cam [PMID 34380733]

11. activity of Plg [direct assay: PMID 34380733]
   is causally upstream of or within protein processing [direct assay: PMID 34380733]

12. activity of L1cam [direct assay: PMID 34380733]
   occurs in: cerebrospinal fluid [PMID 34380733]

13. activity of Cwh43 [mutant phenotype: PMID 34380733]
   is causally upstream of or within step 14 (protein localization to extracellular region) [mutant phenotype: PMID 34380733]

14. protein localization to extracellular region
   input: L1cam [PMID 34380733]

15. activity of Cwh43 [mutant phenotype: PMID 34380733]
   is causally upstream of or within step 16 (regulation of protein import into nucleus) [mutant phenotype: PMID 34380733]

16. regulation of protein import into nucleus
   input: L1cam [PMID 34380733]

Gene products: Cwh43, L1cam, Plg